MNXR201605: reaction in the MetaNetX namespace

Reaction: putrescine (MNXM118) + 5-phosphomethyl-dUMP in DNA (MNXM1563360) = 5-N(alpha)-putrescinyl-dTMP in DNA (MNXM1563366) + phosphate (MNXM9)
Not balanced or not checked.

The same reaction in each source database:
- Rhea 71575: 5-phosphomethyl-dUMP in DNA + putrescine = 5-N(alpha)-putrescinyl-dTMP in DNA + phosphate
